Organism: Pseudomonas aeruginosa PAO1
Location: Cytoplasmic
General function: metabolic process
Specific function: transferase activity, transferring acyl groups other than amino-acyl groups, catalytic activity

Reactions
a 2,3,4-saturated fatty acyl CoA + acetyl-CoA <= a 3-oxoacyl-CoA + coenzyme A
octanoyl-CoA + acetyl-CoA <= 3-oxodecanoyl-CoA + coenzyme A

Gene Ontology
Function: transferase activity, transferring acyl groups other than amino-acyl groups; catalytic activity
Process: metabolic process

Protein: probable acyl-CoA thiolase (PA1736)